Glycyrrhetinic Acid
Bos taurus, Comparative Toxicogenomics Database, MeSH D006034

Glycyrrhetinic Acid binds to protein:
- ALB (PMID 18059056)
